Pathway figure: Crosstalk of ferroptosis and other forms of programmed cell death in periodontitis
Paper: Ferroptosis: a promising therapeutic target for periodontitis. Yuanyuan Li, et al. Front Immunol. 2026 Apr 29;17(NA). PMC13167593, F2
Possible Homo sapiens genes, matched automatically to the figure's text: NCOA4, PINK1, SLC7A11, GPX4, NLRP3, GSDMD

Caption: Crosstalk of ferroptosis and other forms of programmed cell death in periodontitis. This figure comprehensively illustrates the interactive mechanisms of ferroptosis, autophagy, pyroptosis, and apoptosis within the periodontal microenvironment, along with their synergistic effects on tissue destruction. The central schematic depicts periodontal tissue architecture, while the four surrounding quadrants illustrate key molecular mechanisms of each programmed cell death pathway. Ferroptosis is driven by lipid peroxidation, relying on Fe²⁺-mediated Fenton reactions, and occurs in close association with dysregulation of the SLC7A11/GSH/GPX4 antioxidant system; p53 promotes ferroptosis by inhibiting SLC7A11. mtDNA and ROS released during ferroptosis activate the NLRP3 inflammasome, triggering caspase-1 activation and GSDMD cleavage. This induces pyroptosis and releases IL-1β and IL-18, forming a ferroptosis-pyroptosis positive feedback amplification loop. Autophagy plays a dual role in this process: PINK1/Parkin-mediated mitochondrial autophagy clears damaged mitochondria to alleviate oxidative stress, exerting an anti-ferroptotic effect; conversely, NCOA4-mediated ferritinophagy releases free iron, exacerbates lipid peroxidation, and promotes ferroptosis. Furthermore, p53 serves as a pivotal regulatory node, inducing apoptosis by upregulating pro-apoptotic factors like PUMA and BAX, while simultaneously promoting ferroptosis by inhibiting SLC7A11. Arrows denote activation; T-bars denote inhibition
